Organisms with evidence: Arabidopsis thaliana
Source: PlantCyc 17.0

Reactions in order:
1. L-lysine + H+ => cadaverine + CO2 (EC 4.1.1.18)
   enzyme: lysine decarboxylase [Lupinus polyphyllus], gene not recorded; activated by Fe2+
   enzyme: lysine decarboxylase [Arabidopsis thaliana], gene not recorded; evidence: PMID 10578049. Note: The Arabidopsis SAMDC gene was expressed in an E. coli heterologous expression system. The purified enzyme was shown to catalyze the conversion of S-adenosyl-L-methionine into S-adenosyl 3-(methylsulfanyl)propylamine. In addition, the enzyme was also shown to catalyze the decarboxylation of L-lysine. The catalytic complex is a α2β2 heterotetramer. Both subunits are encoded by the same gene, which is first translated into a preprotein that is differentially cleaved into subunits α and β. Several mutants were analyzed: the K81A and C83A mutants showed higher specific activities towards lysine, 6- and 2-fold higher than wild type AdoMetDC, respectively. In the case of the K81A mutant, the enzymatic activities towards ornithine and arginine were also increased 2- and 4-fold, respectively. However, the C50A and C230A mutants showed enzymatic activities similar to wild type. The mutation in K81A affected primarily the substrate binding without a significant effect on the catalytic activity.
2. cadaverine + 2-oxoglutarate <=> 5-aminopentanal + L-glutamate (EC 2.6.1.82)
   no enzyme is linked to this step in the database
3. 5-aminopentanal + NAD+ + H2O => 5-aminopentanoate + NADH + 2 H+ (EC 1.2.1.19)
   no enzyme is linked to this step in the database
4. 5-aminopentanoate + 2-oxoglutarate <=> L-glutamate + glutarate semialdehyde (EC 2.6.1.48)
   no enzyme is linked to this step in the database
5. glutarate semialdehyde + NADP+ + H2O => glutarate + NADPH + 2 H+ (EC 1.2.1.20)
   no enzyme is linked to this step in the database
6. glutarate + 2-oxoglutarate + dioxygen => (S)-2-hydroxyglutarate + succinate + CO2 (EC 1.14.11.64)
   no enzyme is linked to this step in the database
7. (S)-2-hydroxyglutarate + an electron-transfer quinone => 2-oxoglutarate + an electron-transfer quinol (EC 1.1.5.13)
   no enzyme is linked to this step in the database

The pathway described above is: L-lysine degradation I

Identifier: PWY0-461
Pathway class: L-lysine Degradation
References: PMID 10578049

Summary:
An Arabidopsis S-adenosyl-L-methionine decarboxylase was shown to also have lysine decarboxylase activity [PMID 10578049].
